Regulon: SamR regulon
Species: Xanthomonas campestris pv. campestris str. ATCC 33913
Database: RegPrecise 3
Biological process: Methionine metabolism
Effector: S-adenosylmethionine
Regulator family: ArsR
Regulator locus tag: XCC1513
Regulog: SamR - Xanthomonadales
Regulator type: Transcription factor
Regulation mode: repressor
Size: 8 genes in 4 operons
Method: comparative genomics reconstruction; positions are relative to the first gene's start codon

Regulated operons:
- metF2. Site: ATGCATTCATCGCGATGAAGCGAT at -57 (score 5.5). Genes: metF2 (XCC0739): 5,10-methylenetetrahydrofolate reductase (EC 1.5.1.20).
- metK. Site: ATCTTTTCATCCGAATTAAGGGAT at -33 (score 6.7). Genes: metK (XCC0761): S-adenosylmethionine synthetase (EC 2.5.1.6).
- samR-metH2-metH1. Site: ATCTCCATATCGCGATATAGAGAT at 29 (score 6.3). Genes: samR (XCC1513): Transcriptional regulator of methionine metabolism, ArsR family; metH2 (XCC1512): 5-methyltetrahydrofolate--homocysteine methyltransferase (EC 2.1.1.13); metH1 (XCC1511): 5-methyltetrahydrofolate--homocysteine methyltransferase (EC 2.1.1.13).
- metX2-metB-hom. Site: ATCTTTCCATCCGCATGAAGAGAT at -248 (score 6.8). Genes: metX2 (XCC2857): Homoserine O-acetyltransferase (EC 2.3.1.31); metB (XCC2856): Cystathionine gamma-synthase (EC 2.5.1.48); hom (XCC2855): Homoserine dehydrogenase (EC 1.1.1.3).
